ADGRA2
Type: protein
Organism: Homo sapiens
Identifier: Q96PE1
Protein name: Adhesion G protein-coupled receptor A2

Curated causal relations that act on it:
1. hsa-miR-138-5p (microRNA) represses the expression of ADGRA2 by post transcriptional regulation.
  Evidence (PMID 24582749; Homo sapiens, PC-9 cell): MiR-138-5p reverses gefitinib resistance in non-small cell lung cancer cells via negatively regulating G protein-coupled receptor 124